Heparan sulfate proteoglycan gene defects
KEGG disease H00493
Category: Congenital malformation

Defects in heparan sulfate proteoglycans (HSPGs), which present in cartilage, are associated with skeletal growth disorders. Mutations in either HS biosynthetic enzymes or HS proteoglycan core proteins have been reported so far.

## Genes
* (DDSH/SJS1) HSPG2 (heparan sulfate proteoglycan 2)
* (SGBS1) GPC3 (glypican 3)
* (OMOD1) GPC6 (glypican 6)
* (EXT1) EXT1 (exostosin glycosyltransferase 1)
* (EXT2) EXT2 (exostosin glycosyltransferase 2)

## Pathways
* Cytoskeleton in muscle cells (hsa04820)
* Glycosaminoglycan biosynthesis - heparan sulfate / heparin (hsa00534)

## Subgroups
* Dyssegmental dysplasia, Silverman-Handmaker type
* Schwartz-Jampel syndrome
* Simpson-Golabi-Behmel syndrome, type 1
* Omodysplasia 1
* Multiple exostoses

## Classification
* Human diseases in ICD-11 classification > 20 Developmental anomalies > Multiple developmental anomalies or syndromes > LD24  Syndromes with skeletal anomalies as a major feature

## Cross-references
* ICD-11: LD24.20
* MeSH: D010009

## References
* Schwartz NB and Domowicz M. Chondrodysplasias due to proteoglycan defects. Glycobiology 12:57R-68R (2002) doi:10.1093/glycob/12.4.57R
* Hassell J et al. Role of perlecan in skeletal development and diseases. Glycoconj J 19:263-7 (2002) doi:10.1023/A:1025340215261
* Farach-Carson MC et al. Heparan sulfate proteoglycans: key players in cartilage biology. Crit Rev Eukaryot Gene Expr 15:29-48 (2005) doi:10.1615/critreveukaryotgeneexpr.v15.i1.30
* Elcioglu NH et al. Recessive omodysplasia: five new cases and review of the literature. Pediatr Radiol 34:75-82 (2004) doi:10.1007/s00247-003-1064-9
* Arikawa-Hirasawa E et al. Dyssegmental dysplasia, Silverman-Handmaker type, is caused by functional null mutations of the perlecan gene. Nat Genet 27:431-4 (2001) PMID:11279527 [DDSH]
* Stum M et al. Spectrum of HSPG2 (Perlecan) mutations in patients with Schwartz-Jampel syndrome. Hum Mutat 27:1082-91 (2006) PMID:16927315 [SJS1]
* Pilia G et al. Mutations in GPC3, a glypican gene, cause the Simpson-Golabi-Behmel overgrowth syndrome. Nat Genet 12:241-7 (1996) PMID:8589713 [SGBS1]
* Campos-Xavier AB et al. Mutations in the heparan-sulfate proteoglycan glypican 6 (GPC6) impair endochondral ossification and cause recessive omodysplasia. Am J Hum Genet 84:760-70 (2009) PMID:19481194 [OMOD1]
* Wuyts W and Van Hul W. Molecular basis of multiple exostoses: mutations in the EXT1 and EXT2 genes. PMID:10679937 [EXT1 EXT2]
